Subunit: ING3
Organism: Homo sapiens

Complexes listed under this subunit:
- ING3 x2 [PDB; PDB:7zmx, PDB:8cok]